# histamine
Organism: Homo sapiens
Source: HGNC, functional category of intercellular communication
Parent category: receptor

Members (4):
- HRH1, HRH2, HRH3, HRH4